# Diprenorphine
KEGG compound C11794

## Properties
Formula: C26H35NO4
Exact mass: 425.2566
Mol weight: 425.56

## Comment
Same as: D07863

## Cross-references
CAS: 14357-78-9
PubChem: 13958
NIKKAJI: J87.543K
